ModelSEED biochemistry: compounds

Peptide tryptophan (cpd12168): formula C12H11N3O2R2, charge 0, mass 231.0; SMILES *NC(=O)[C@H](Cc1c[nH]c2ccccc12)NC(*)=O; KEGG C02732; reaction: O2 + Peptide tryptophan <=> Peptide formylkynurenine (rxn06561)
Peptidyl-L-alanine (cpd12169): formula C4H6N2O2R2, charge 0, mass 116.0; KEGG C02733
Phosphatidyl ester (cpd12170): formula C5H5O8PR3, charge -1, mass 227.0; SMILES *OP(=O)([O-])OCC(COC(*)=O)OC(*)=O; KEGG C02736
Yeast cytochrome c (cpd12175): KEGG C02754
[Glu(-Cys)]n+1-Gly (cpd12176): formula C18H27N5O10S2, charge -2, mass 536.0; synonyms [Glu(-Cys)](n+1)-Gly; KEGG C02755; reaction: GSH + [Glu(-Cys)]n-Gly <=> Glycine + [Glu(-Cys)]n+1-Gly (rxn06540)
[Xanthine oxidase] (cpd12177): KEGG C02756; reaction: Oxidized glutathione + [Xanthine dehydrogenase] <=> 2 GSH + [Xanthine oxidase] (rxn06564)
alpha-L-Rhamnoside (cpd12178): formula C6H11O5R, charge 0, mass 164.0; SMILES *O[C@@H]1O[C@@H](C)[C@H](O)[C@@H](O)[C@H]1O; KEGG C02757
alpha-MSH (cpd12179): formula C77H110N21O19S, charge 1, mass 0.0; SMILES CSCC[C@H](NC(=O)[C@H](CO)NC(=O)[C@@H](Cc1ccc(O)cc1)NC(=O)[C@H](CO)NC(C)=O)C(=O)N[C@@H](CCC(=O)[O-])C(=O)N[C@@H](Cc1cnc[nH]1)C(=O)N[C@H](Cc1ccccc1)C(=O)N[C@@H](CCCNC(N)=[NH2+])C(=O)N[C@H](Cc1c[nH]c2ccccc12)C(=O)NCC(=O)N[C@@H](CCCC[NH3+])C(=O)N1CCCC1C(=O)N[C@H](C(N)=O)C(C)C; InChIKey WHNFPRLDDSXQCL-SYVFTHBTSA-O; synonyms N-acetyl-L-seryl-L-tyrosyl-L-seryl-L-methionyl-L-alpha-glutamyl-L-histidyl-L-phenylalanyl-L-arginyl-L-tryptophylglycyl-L-lysyl-L-prolyl-L-valinamide; alpha-Intermedin; alpha-Melanocyte-stimulating hormone; alpha-Melanotropin; alpha-melanotropin; KEGG C02758; MetaCyc CPD-22148
beta-Limit dextrin (cpd12181): formula C12H20O10R2, charge 0, mass 326.0; KEGG C02762
tRNA pseudouridine (cpd12182): formula C19H25N2O21P3R2, charge -4, mass 713.0; KEGG C02764; reaction: tRNA uridine <=> tRNA pseudouridine (rxn06298)
2-Lysophosphatidate (cpd12185): formula C8H12O10PR2, charge 1, mass 301.0
3'-Extranucleotides (cpd12186): formula C15H23O16P2R3, charge -2, mass 524.0; KEGG C02789
3'-Hydroxyflavonoid (cpd12187): formula C15H10O3, charge 0, mass 238.0; KEGG C02790; reaction: NADPH + O2 + Flavonoid <=> H2O + NADP + H+ + 3'-Hydroxyflavonoid (rxn06426)
Bacterial cell wall (cpd12188): KEGG C02813
C4b-binding protein (cpd12189): KEGG C02815
Calmodulin L-lysine (cpd12190): formula C7H14N3O2R2, charge 1, mass 173.0; SMILES *NC(=O)[C@H](CCCC[NH3+])NC(*)=O; synonyms [calmodulin]-L-lysine; KEGG C02816; reaction: S-Adenosyl-L-methionine + Calmodulin L-lysine <=> S-Adenosyl-homocysteine + H+ + Calmodulin N6-methyl-L-lysine (rxn06570)
Complement factor B (cpd12191): KEGG C02820
Dipeptide (Xaa-Pro) (cpd12192): formula C7H10N2O3R, charge -1, mass 171.0; KEGG C02830
Heparin-glucosamine (cpd12193): formula C34H48N3O42R2S5, charge -7, mass 1338.0; KEGG C02834; reaction: 3-phosphoadenylylsulfate + Heparin-glucosamine <=> Adenosine 3-5-bisphosphate + Heparin-glucosamine 3-O-sulfate (rxn06572)
Linear DNA duplexes (cpd12195): formula C30H46O26P4R6, charge -4, mass 952.0; KEGG C02840
N-Acetyl amino acid (cpd12197): formula C4H5NO3R, charge -1, mass 116.0; SMILES *C(NC(C)=O)C(=O)[O-]; synonyms an N-acetylated amino acid; KEGG C02847; MetaCyc N-Acetylated-Amino-Acids, N-Alpha-Acetylated-Amino-Acids
N-Acetyl-D-galactosaminide (cpd12198): formula C8H14NO6R, charge 0, mass 221.0; SMILES *O[C@@H]1O[C@H](CO)[C@H](O)[C@H](O)[C@H]1NC(C)=O; KEGG C02848
N-Acyl-L-citrulline (cpd12200): formula C7H11N3O4R, charge -1, mass 202.0; SMILES *C(=O)N[C@@H](CCCNC(N)=O)C(=O)[O-]; KEGG C02851
N-Formyl amino acid (cpd12201): formula C3H3NO3R, charge -1, mass 102.0; SMILES *C(NC=O)C(=O)[O-]; KEGG C02853
N3'-Acetylkanamycin (cpd12202): formula C20H37N3O11R2, charge 2, mass 495.0; SMILES *C[C@H]1O[C@H](O[C@H]2[C@H](O)[C@@H](O[C@H]3O[C@H](CO)[C@H](O)[C@H]([NH3+])[C@@H]3O)[C@H]([NH3+])C[C@@H]2NC(C)=O)[C@H](*)[C@@H](O)[C@@H]1O; KEGG C02857
N5-Acyl-L-ornithine (cpd12203): formula C6H11N2O3R, charge 0, mass 159.0; SMILES *C(=O)NCCC[C@H]([NH3+])C(=O)[O-]; KEGG C02858; reaction: H2O + N5-Acyl-L-ornithine ester <=> Alcohol + H+ + N5-Acyl-L-ornithine (rxn06573)
Oligoribonucleotide (cpd12206): formula C15H23O16P2R3, charge -2, mass 524.0; KEGG C02867
Peptide(Lys-, Arg-) (cpd12210): formula C10H17N4O4R2, charge -1, mass 259.0; KEGG C02873
Protoaphin aglucone (cpd12211): formula C30H27O11, charge -1, mass 563.0; SMILES C[C@H]1O[C@H](C)[C@@H](O)C2=C1C(=O)c1c(O)cc([O-])c(-c3c4c(c(O)c5c(O)cc(O)cc35)[C@@H](C)O[C@H](C)[C@H]4O)c1C2=O; InChIKey KLZOEWZFKUESNU-UYFDZFGUSA-M; synonyms (1R,1'R,3R,3'R,4S,4'S)-4,4',7,9,9',10-hexahydroxy-1,1',3,3'-tetramethyl-5',10'-dioxo-3,3',4,4',5',10'-hexahydro-1H,1'H-5,6'-bibenzo[g]isochromen-7'-olate; Protoaphin aglycone; KEGG C02879; MetaCyc PROTOAPHIN-AGLUCONE; ChEBI 77643; reaction: H+ + Protoaphin aglucone <=> H2O + Xanthoaphin (rxn06468)
PyroGlu-His-Xaa-Gly (cpd12212): KEGG C02881
S-Aryl-L-cysteine (cpd12213): formula C4H6O2RS, charge -1, mass 120.0; SMILES *SCC(C)C(=O)[O-]; synonyms RS-CH2-CH(NH3+)COO-; KEGG C02882; MetaCyc CPD-42; reaction: H2O + H+ + S-Aryl-L-cysteine <=> NH3 + Pyruvate + RSH (rxn06404)
alpha,omega-Diamine (cpd12215): formula C4H14N2, charge 2, mass 88.0; KEGG C02896; reaction: 2-Oxoglutarate + alpha,omega-Diamine <=> L-Glutamate + omega-Aminoaldehyde (rxn07225)
alpha-D-Arabinoside (cpd12216): formula C5H9O5R, charge 0, mass 150.0; SMILES *O[C@@H]1OC[C@@H](O)[C@@H](O)[C@H]1O; KEGG C02897
alpha-Macroglobulin (cpd12217): KEGG C02898
omega-Aminoaldehyde (cpd12219): formula C4H10NO, charge 1, mass 87.0; KEGG C02903; reaction: 2-Oxoglutarate + alpha,omega-Diamine <=> L-Glutamate + omega-Aminoaldehyde (rxn07225)
tRNA(Asp)-queuosine (cpd12220): formula C37H52N5O31P4R4, charge -3, mass 1189.0; KEGG C02905; reaction: GDP-mannose + tRNA(Asp)-queuosine <=> GDP + H+ + tRNA(Asp)-O-5''-beta-D-mannosylqueuosine (rxn06582)
De-esterified pectin (cpd12224): formula C24H32O25, charge 0, mass 722.0
N-Acyl-D-glucosamine (cpd12230): formula C7H12NO6R, charge 0, mass 207.0; SMILES *C(=O)N[C@H]1C(O)O[C@H](CO)[C@@H](O)[C@@H]1O; KEGG C03000; reaction: N-Acyl-D-glucosamine <=> N-Acyl-D-mannosamine (rxn06208)
Nalpha-Acetylpeptide (cpd12231): formula C6H7N2O4R2, charge -1, mass 173.0; KEGG C03011; BiGG apep; reaction: Acetyl-CoA + Peptide <=> CoA + H+ + Nalpha-Acetylpeptide (rxn05792)
Nucleoside phosphate (cpd12232): formula C5H9O7PR, charge -1, mass 213.0; reaction: ATP + Nucleoside phosphate <=> ADP + NDP (rxn05814)
O-Phosphotropomyosin (cpd12233): formula C4H5N2O6PR2, charge -2, mass 211.0; SMILES *NC(=O)[C@H](COP(=O)([O-])[O-])NC(*)=O; synonyms Phosphorylated tropomyosin; Tropomyosin phosphoserine; KEGG C03016; reaction: ATP + Tropomyosin <=> ADP + H+ + O-Phosphotropomyosin (rxn06290)
Protein L-citrulline (cpd12236): formula C7H12N4O3R2, charge 0, mass 202.0; SMILES *NC(=O)[C@H](CCCNC(N)=O)NC(*)=O; KEGG C03022; reaction: H2O + L-Arginyl-protein <=> NH3 + Protein L-citrulline (rxn06193)
(-)-Bisdechlorogeodin (cpd12243): formula C17H14O7, charge 0, mass 0.0; SMILES COC(=O)C1=CC(=O)C=C(OC)[C@]12Oc1cc(C)cc(O)c1C2=O; InChIKey JCMPRFCVZKOFIT-QGZVFWFLSA-N; synonyms (2R)-bisdechlorogeodin; methyl (2R)-4-hydroxy-6-methyl-4'-oxo-3H-spiro[1-benzofuran-2,1'-cyclohexa[2,5]diene]-2'-carboxylate; KEGG C03040; MetaCyc CPD-1907; ChEBI 15391; reaction: O2 + 2 Sulochrin => 2 H2O + 2 (-)-Bisdechlorogeodin (rxn05766)
2-Methylhomogentisate (cpd12244): formula C9H9O4, charge -1, mass 0.0; SMILES COc1ccc(O)cc1CC(=O)[O-]; InChIKey ZREVOCWJAAKHMR-UHFFFAOYSA-M; synonyms 2-(5-hydroxy-2-methoxyphenyl)acetate; KEGG C03061; MetaCyc CPD-24037; reaction: O2 + H+ + 4-Hydroxyhydratropate + NADH-P-OR-NOP <=> H2O + 2-Methylhomogentisate + NAD-P-OR-NOP (rxn59732)
4-Substituted anilide (cpd12245): formula C7H5NOR2, charge 0, mass 121.0; SMILES *C(=O)Nc1ccc(*)cc1; KEGG C03083
5'-Acylphosphoinosine (cpd12246): formula C11H11N4O9PR, charge -1, mass 375.0; SMILES *C(=O)OP(=O)([O-])OC[C@H]1O[C@@H](n2cnc3c(=O)[nH]cnc32)[C@H](O)[C@@H]1O; KEGG C03085
5'-Acylphosphouridine (cpd12247): formula C11H11N4O10PR, charge -1, mass 391.0; SMILES *C(=O)OP(=O)([O-])OC[C@H]1O[C@@H](n2cnc3c(=O)[nH]c(=O)[nH]c32)[C@H](O)[C@@H]1O; KEGG C03086
Acylaminoacyl-peptide (cpd12248): KEGG C03094
Coagulation Factor IX (cpd12249): KEGG C03101
Coagulation Factor XI (cpd12250): KEGG C03102
Cytochrome c L-lysine (cpd12251): formula C7H14N3O2R2, charge 1, mass 173.0; SMILES *NC(=O)[C@H](CCCC[NH3+])NC(*)=O; KEGG C03105; reaction: S-Adenosyl-L-methionine + Cytochrome c L-lysine <=> S-Adenosyl-homocysteine + H+ + Cytochrome c N6-methyl-L-lysine (rxn06602)
D-Galactosaminoglycan (cpd12252): KEGG C03106; reaction: H2O + N-Acetyl-D-galactosaminoglycan <=> Acetate + D-Galactosaminoglycan (rxn06603)
DNA N4-methylcytosine (cpd12253): formula C20H28N3O17P3R2, charge -4, mass 678.0; KEGG C03110; reaction: S-Adenosyl-L-methionine + DNA cytosine <=> S-Adenosyl-homocysteine + H+ + DNA N4-methylcytosine (rxn06293)
Glucuronoarabinoxylan (cpd12254): KEGG C03119
Long-chain acid anion (cpd12257): formula C5H8O2R, charge -1, mass 101.0; KEGG C03129; reaction: Long-chain alcohol + Acylglycerone phosphate <=> Long-chain acid anion + O-Alkylglycerone phosphate (rxn06644)
Lower primary alcohol (cpd12258): formula HOR, charge 0, mass 18.0; SMILES *O; KEGG C03130
N-Acetylcorticotropin (cpd12260): KEGG C03138
N2-Acylated Arg-CH2Cl (cpd12262): formula C8H15ClN4O2R, charge 1, mass 235.0; SMILES *C(=O)NC(CCC[NH+]=C(N)N)C(=O)CCl; KEGG C03151
O-Phospho-tau-protein (cpd12263): KEGG C03157; reaction: ATP + tau-Protein <=> ADP + O-Phospho-tau-protein (rxn06470)
Poly(D-galactosamine) (cpd12266): formula C6H12NO5R2, charge 1, mass 179.0; synonyms Poly-D-galactosamine; a poly-D-galactosamine; KEGG C03168; MetaCyc Poly-D-galactosamine; reaction: H2O + Poly(D-galactosamine) <=> Oligomers-Of-Galactosamines (rxn48108)
[Glycogen-synthase D] (cpd12268): KEGG C03185; reaction: H2O + [Glycogen-synthase D] <=> Phosphate + [Glycogen-synthase I] (rxn06606)
[Glycogen-synthase I] (cpd12269): KEGG C03186; reaction: H2O + [Glycogen-synthase D] <=> Phosphate + [Glycogen-synthase I] (rxn06606)
omega-Carboxyacyl-CoA (cpd12270): formula C24H33N7O19P3S, charge -5, mass 849.0; KEGG C03188; reaction: ATP + CoA + alpha,omega-Dicarboxylic acid <=> PPi + AMP + omega-Carboxyacyl-CoA (rxn06607)
1,3-beta-D-Oligoglucan (cpd12272): formula C18H32O16, charge 0, mass 504.0; KEGG C03200
ADP-D-ribosyl-acceptor (cpd12275): synonyms (ADP-D-ribosyl)n+1-acceptor; (ADP-D-ribosyl)n-acceptor; KEGG C03245
Aliphatic hydroxy acid (cpd12276): formula C2H2O3R, charge -1, mass 75.0; KEGG C03252
Amino acid(Arg-, Lys-) (cpd12277): KEGG C03253
Coagulation Factor IXa (cpd12279): KEGG C03259
Coagulation Factor VII (cpd12280): KEGG C03260
Coagulation Factor XII (cpd12281): KEGG C03261
Coagulation Factor XIa (cpd12282): KEGG C03262
Inactivated bradykinin (cpd12283): KEGG C03278
Killer toxin precursor (cpd12284): KEGG C03282
N-Formylmethionyl-tRNA (cpd12285): formula C26H36N6O18P2R2S, charge -2, mass 410.0; KEGG C03294; BiGG fmettrna; reaction: 10-Formyltetrahydrofolate + L-Methionyl-tRNA <=> H+ + Tetrahydrofolate + N-Formylmethionyl-tRNA (rxn06538)
N3'-Acetylgentamicin C (cpd12286): formula C21H43N5O8R2, charge 4, mass 491.0; SMILES *[NH2+]C(*)[C@@H]1CC[C@@H]([NH3+])[C@H](O[C@H]2[C@H](O)[C@@H](O[C@H]3OC[C@](C)(O)[C@H]([NH2+]C)[C@H]3O)[C@H]([NH3+])C[C@@H]2NC(C)=O)O1; synonyms 3-N-Acetylgentamicin C; N3-acetylgentamicin C; N3-Acetylgentamicin C; KEGG C03297; MetaCyc N3-ACETYLGENTAMICIN-C; reaction: Acetyl-CoA + Gentamicin C <=> CoA + H+ + N3'-Acetylgentamicin C (rxn06478)
Poliovirus polyprotein (cpd12289): KEGG C03304
Protein L-isoaspartate (cpd12290): formula C5H5N2O4R2, charge -1, mass 159.0; SMILES *NC(=O)C[C@H](NC(*)=O)C(=O)[O-]; synonyms [protein]-L-isoaspartate; KEGG C03306; reaction: S-Adenosyl-L-methionine + Protein L-isoaspartate <=> S-Adenosyl-homocysteine + Protein L-isoaspartate methyl ester (rxn06614)
Supercoiled plasma DNA (cpd12291): KEGG C03310